[1-(2-amino-7-methyl-4-oxo-7,8-dihydro-3H-pteridin-6-yl)]ethyl-4-(beta-D-ribofuranosyl)aminobenzene 5'-phosphate (cpd32565) in ModelSEED biochemistry

formula C20H25N6O8P, charge -2, mass 508.427; SMILES C[C@@H]1Nc2[nH]c(=N)[nH]c(=O)c2N=C1[C@@H](C)Nc1ccc([C@@H]2O[C@H](COP(=O)([O-])[O-])[C@@H](O)[C@H]2O)cc1; InChIKey GZLAEKVQDKNSMK-XSFFFJKMSA-L

MetaCyc CPD-16955

Formed in:
- 4-(beta-D-ribofuranosyl)aminobenzene-5'-phosphate + [1-(2-amino-7-methyl-4-oxo-7,8-dihydro-3H-pteridin-6-yl)]ethyl diphosphate => PPi + [1-(2-amino-7-methyl-4-oxo-7,8-dihydro-3H-pteridin-6-yl)]ethyl-4-(beta-D-ribofuranosyl)aminobenzene 5'-phosphate (rxn46822)
Consumed in:
- Donor-H2 + [1-(2-amino-7-methyl-4-oxo-7,8-dihydro-3H-pteridin-6-yl)]ethyl-4-(beta-D-ribofuranosyl)aminobenzene 5'-phosphate <=> Acceptor + 7,8-H2pterin-6-ylmethyl-l-(4-aminophenyl)-1-deoxy-D-ribitol 5'-phosphate (rxn45700)